LPS lipid A biosynthesis in Corynebacterium glutamicum (strain ATCC 13032 / DSM 20300 / JCM 1318 / BCRC 11384 / CCUG 27702 / LMG 3730 / NBRC 12168 / NCIMB 10025 / NRRL B-2784 / 534)

Class: Bacterial outer membrane biogenesis

Member: Bifunctional protein GlmU, gene glmU (Cgl0943), UniProt Q8NRU8, EC 2.7.7.23, 2.3.1.157
  alpha-D-glucosamine 1-phosphate + acetyl-CoA = N-acetyl-alpha-D-glucosamine 1-phosphate + CoA + H(+) [RHEA:13725]
  N-acetyl-alpha-D-glucosamine 1-phosphate + UTP + H(+) = UDP-N-acetyl-alpha-D-glucosamine + diphosphate [RHEA:13509]
  Cofactors: Mg(2+)
  Location: Cytoplasm
  Evidence for the pathway: by sequence model
